(-)-medicarpin biosynthesis

Organisms with evidence: Medicago truncatula, Glycyrrhiza echinata, Cicer arietinum, Medicago sativa, Glycine max
Source: MetaCyc

Identifier: PWY-2463
Pathway class: Isoflavonoid Phytoalexin Biosynthesis; Isoflavonoid Biosynthesis
Part of: superpathway of pterocarpan biosynthesis (via formononetin); superpathway of formononetin derivative biosynthesis
Linked pathways: formononetin -> formononetin biosynthesis
Expected taxonomic range: Fabaceae

Reactions in order:
1. formononetin + a reduced [NADPH-hemoprotein reductase] + oxygen => 2-hydroxyformononetin + an oxidized [NADPH-hemoprotein reductase] + H2O (EC 1.14.14.89; ISOFLAVONE-2-HYDROXYLASE-RXN)
   enzyme: isoflavone 2'-hydroxylase, gene not recorded
   enzyme: formononetin 2'-hydroxylase, gene not recorded (protein isoflavone 2'-hydroxylase)
   enzyme: formononetin 2'-hydroxylase [Medicago truncatula], encoded by CYP81E7; located in perinuclear space, endoplasmic reticulum
   enzyme: formononetin 2'-hydroxylase [Glycyrrhiza echinata], encoded by CYP81E1
   enzyme: formononetin 2'-hydroxylase [Cicer arietinum], encoded by CYP81E3
2. 2-hydroxyformononetin + NADPH + H+ <=> (3R)-vestitone + NADP+ (EC 1.3.1.45; RXN-3562)
   enzyme: isoflavone reductase [Medicago sativa], encoded by pIFRalf1 (P52575)
   enzyme: isoflavone reductase, gene not recorded
3. (3R)-vestitone + NADPH + H+ => (3R,4R)-7,2'-dihydroxy-4'-methoxyisoflavanol + NADP+ (EC 1.1.1.348; RXN-3601)
   enzyme: pterocarpan synthase, gene not recorded
   enzyme: vestitone reductase [Medicago sativa], encoded by pVR1 (Q40316); inhibited by (3R)-vestitone
4. (3R,4R)-7,2'-dihydroxy-4'-methoxyisoflavanol => (-)-medicarpin + H2O (EC 4.2.1.139; RXN-3602)
   enzyme: (-)-medicarpin synthase, gene not recorded (protein pterocarpan synthase)
   enzyme: 7,2'-dihydroxy-4'-methoxy-isoflavanol dehydratase, gene not recorded
   enzyme: 7,2'-dihydroxy-4'-methoxy-isoflavanol dehydratase [Glycyrrhiza echinata], encoded by PTS1
   enzyme: 7,2'-dihydroxy-4'-methoxy-isoflavanol dehydratase [Glycine max], encoded by PTS1

Genes (6): CYP81E7, CYP81E1, CYP81E3, pIFRalf1, pVR1, PTS1
